Elen_0198 (3beta-hydroxysteroid dehydrogenase 1, C8WJW0), Eggerthella lenta DSM 2243

Lipid metabolism enzyme curated in SwissLipids (SLP:000001342). Curated reactions: 4.

- H+ + 12alpha-hydroxy-3-oxo-5beta-cholan-24-oate + NADH => isodeoxycholate + NAD+ [RHEA:47493]
- H+ + NADH + 3-oxo-5beta-cholan-24-oate => NAD+ + isolithocholate [RHEA:47509]
- NADH + H+ + 7alpha,12alpha-dihydroxy-3-oxo-5beta-cholan-24-oate => NAD+ + isocholate [RHEA:47513]
- 7alpha-hydroxy-3-oxo-5beta-cholan-24-oate + H+ + NADH => NAD+ + isochenodeoxycholate [RHEA:47517]